MNXR168974: NAD(P)(+) transhydrogenase (ferredoxin)

Reaction: 2 oxidized [2Fe-2S]-[ferredoxin] + 2 NADPH + NAD(+) = 2 reduced [2Fe-2S]-[ferredoxin] + NADH + 2 NADP(+)
Not balanced or not checked.
Compounds:
- oxidized [2Fe-2S]-[ferredoxin] (MNXM1089881; rheaG:10000)
- NADPH (MNXM738702; chebi:57783), C21H26N7O17P3, charge -4, SMILES NC(=O)C1=CN([C@@H]2O[C@H](COP(=O)([O-])OP(=O)([O-])OC[C@H]3O[C@@H](N4C=NC5=C4N=CN=C5N)[C@H](OP(=O)([O-])[O-])[C@@H]3O)[C@@H](O)[C@H]2O)C=CC1
- NAD(+) (MNXM8; chebi:57540), C21H26N7O14P2, charge -1, SMILES NC(=O)C1=CC=C[N+]([C@@H]2O[C@H](COP(=O)([O-])OP(=O)([O-])OC[C@H]3O[C@@H](N4C=NC5=C4N=CN=C5N)[C@H](O)[C@@H]3O)[C@@H](O)[C@H]2O)=C1
- reduced [2Fe-2S]-[ferredoxin] (MNXM1089882; rheaG:10001)
- NADH (MNXM10; chebi:57945), C21H27N7O14P2, charge -2, SMILES NC(=O)C1=CN([C@@H]2O[C@H](COP(=O)([O-])OP(=O)([O-])OC[C@H]3O[C@@H](N4C=NC5=C4N=CN=C5N)[C@H](O)[C@@H]3O)[C@@H](O)[C@H]2O)C=CC1
- NADP(+) (MNXM5; chebi:58349), C21H25N7O17P3, charge -3, SMILES NC(=O)C1=CC=C[N+]([C@@H]2O[C@H](COP(=O)([O-])OP(=O)([O-])OC[C@H]3O[C@@H](N4C=NC5=C4N=CN=C5N)[C@H](OP(=O)([O-])[O-])[C@@H]3O)[C@@H](O)[C@H]2O)=C1
EC numbers: 1.6.1.4 (NAD(P)(+) transhydrogenase (ferredoxin))

The same reaction in each source database:
- Rhea 47000: 2 reduced [2Fe-2S]-[ferredoxin] + NADH + 2 NADP(+) + H(+) = 2 oxidized [2Fe-2S]-[ferredoxin] + NAD(+) + 2 NADPH
